Pathway: ectoine biosynthesis
Organism: Vibrio cholerae serotype O1 (strain ATCC 39541 / Classical Ogawa 395 / O395)

Class: Amine and polyamine biosynthesis

Sub-pathway: L-ectoine from L-aspartate 4-semialdehyde
Step 3 of 3: L-ectoine synthase, gene ectC (VC0395_0411), UniProt A5F0H9, EC 4.2.1.108
  (2S)-4-acetamido-2-aminobutanoate = L-ectoine + H2O [RHEA:17281]
  Evidence for the pathway: by sequence model
